Adenosylcobalamin biosynthesis in Shewanella sp. (strain ANA-3)

Class: Cofactor biosynthesis

Sub-pathway: adenosylcobalamin from cob(II)yrinate a,c-diamide
Step 7 of 7: Adenosylcobinamide-GDP ribazoletransferase, gene cobS (Shewana3_3277), UniProt A0L0D2, EC 2.7.8.26
  alpha-ribazole + adenosylcob(III)inamide-GDP = adenosylcob(III)alamin + GMP + H(+) [RHEA:16049]
  alpha-ribazole 5'-phosphate + adenosylcob(III)inamide-GDP = adenosylcob(III)alamin 5'-phosphate + GMP + H(+) [RHEA:23560]
  Cofactors: Mg(2+)
  Location: Cell inner membrane; Multi-pass membrane protein
  Function: Joins adenosylcobinamide-GDP and alpha-ribazole to generate adenosylcobalamin (Ado-cobalamin). Also synthesizes adenosylcobalamin 5'-phosphate from adenosylcobinamide-GDP and alpha-ribazole 5'-phosphate.
  Evidence for the pathway: by sequence model
